TPP regulon
Clostridium scindens ATCC 35704, RegPrecise 3

Biological process: Thiamine biosynthesis
Effector: Thiamine pyrophosphate
Regulator family: RF00059
Regulog: TPP - Clostridia-3
Regulator type: RNA regulatory element
Size: 7 genes in 3 operons
Method: comparative genomics reconstruction; positions are relative to the first gene's start codon

Regulated operons:
Operon thiS-thiF-thiG-thiH-thiE
  Element: AAATTGAACAGGGGA... at -319 (score 58.8)
  thiS (CLOSCI_02950): Thiamine biosynthesis protein ThiS
  thiF (CLOSCI_02951): Sulfur carrier protein adenylyltransferase ThiF
  thiG (CLOSCI_02952): Thiazole biosynthesis protein ThiG
  thiH (CLOSCI_02953): Thiazole biosynthesis protein ThiH
  thiE (CLOSCI_02954): Thiamin-phosphate pyrophosphorylase (EC 2.5.1.3)
Operon thiT
  Element: ATAAGACCCATATGG... at -188 (score 57.1)
  thiT (CLOSCI_02958): Substrate-specific component ThiT of thiamin ECF transporter
Operon thiC
  Element: AGGAACAACAGGGGT... at -234 (score 57.8)
  thiC (CLOSCI_03456): Thiamin biosynthesis protein ThiC
